Pathway figure: CLUH/astrin-1 complex function in proliferating cells
Paper: CLUH controls astrin-1 expression to couple mitochondrial metabolism to cell cycle progression. Désirée Schatton, et al. eLife. 2022;11:e74552. PMC9135405, F7

Caption: CLUH and astrin-1 form a complex to couple the control of mitochondrial metabolism and cell cycle progression. On the one hand, CLUH is required for astrin synthesis and for protein stability. Additionally, CLUH promotes mitochondrial anaplerotic reactions and OXPHOS function by ensuring CLUH target expression. This provides energy and building blocks to increase anabolic pathways like nucleotide synthesis, glycolysis, pentose phosphate pathway, and polyamine synthesis required for growth in G1 and allowing cell cycle progression at the G1/S boundary. Astrin-1, on the other hand, regulates CLUH localization, controls metaphase to anaphase progression in M phase and inhibits mTORC1.
